Glycosylphosphatidylinositol-anchor biosynthesis in Homo sapiens (Human)

Class: Glycolipid biosynthesis

Member: GPI-anchor transamidase component GPAA1, gene GPAA1, UniProt O43292
  Location: Endoplasmic reticulum membrane; Multi-pass membrane protein
  Function: Component of the glycosylphosphatidylinositol-anchor (GPI-anchor) transamidase (GPI-T) complex that catalyzes the formation of the linkage between a proprotein and a GPI-anchor and participates in GPI anchored protein biosynthesis (PubMed:11483512, PubMed:29100095, PubMed:34576938, PubMed:35165458, PubMed:35551457, PubMed:37684232, PubMed:9468317). Binds GPI-anchor (PubMed:37684232).
  Evidence for the pathway: experimental (PMID:11483512, PMID:29100095, PMID:34576938, PMID:35165458, PMID:35551457, PMID:37684232, PMID:9468317)
Member: Phosphatidylinositol N-acetylglucosaminyltransferase subunit A, gene PIGA, UniProt P37287, EC 2.4.1.198
  a 1,2-diacyl-sn-glycero-3-phospho-(1D-myo-inositol) + UDP-N-acetyl-alpha-D-glucosamine => a 6-(N-acetyl-alpha-D-glucosaminyl)-1-(1,2-diacyl-sn-glycero-3-phospho)-1D-myo-inositol + UDP + H(+) [RHEA:14789] PMID:16162815
  Location: Rough endoplasmic reticulum membrane; Single-pass membrane protein
  Function: Catalytic subunit of the glycosylphosphatidylinositol-N-acetylglucosaminyltransferase (GPI-GnT) complex that catalyzes the transfer of N-acetylglucosamine from UDP-N-acetylglucosamine to phosphatidylinositol and participates in the first step of GPI biosynthesis.
  Evidence for the pathway: experimental (PMID:16162815)
Member: GPI alpha-1,2-mannosyltransferase 3, gene PIGB, UniProt Q92521, EC 2.4.1.-
  a 2-acyl-6-[alpha-D-mannosyl-(1->6)-2-phosphoethanolamine-alpha-D-mannosyl-(1->4)-alpha-D-glucosaminyl]-1-(1-radyl,2-acyl-sn-glycero-3-phospho)-1D-myo-inositol + a di-trans,poly-cis-dolichyl beta-D-mannosyl phosphate => a 2-acyl-6-[alpha-D-mannosyl-(1->2)-alpha-D-mannosyl-(1->6)-2-phosphoethanolamine-alpha-D-mannosyl-(1->4)-alpha-D-glucosaminyl]-1-(1-radyl,2-acyl-sn-glycero-3-phospho)-1D-myo-inositol + a di-trans,poly-cis-dolichyl phosphate + H(+) [RHEA:61004] PMID:8861954
  a 2-acyl-6-[alpha-D-mannosyl-(1->6)-alpha-D-mannosyl-(1->4)-alpha-D-glucosaminyl]-1-(1-radyl,2-acyl-sn-glycero-3-phospho)-1D-myo-inositol + a di-trans,poly-cis-dolichyl beta-D-mannosyl phosphate => a 2-acyl-6-(alpha-D-mannosyl-(1->2)-alpha-D-mannosyl-(1->6)-alpha-D-mannosyl-(1->4)-alpha-D-glucosaminyl)-1-(1-radyl,2-acyl-sn-glycero-3-phospho)-1D-myo-inositol + a di-trans,poly-cis-dolichyl phosphate + H(+) [RHEA:61000] PMID:17311586
  Location: Endoplasmic reticulum membrane; Multi-pass membrane protein
  Evidence for the pathway: experimental (PMID:8861954)
Member: Phosphatidylinositol N-acetylglucosaminyltransferase subunit C, gene PIGC, UniProt Q92535
  Location: Endoplasmic reticulum membrane; Multi-pass membrane protein
  Function: Part of the glycosylphosphatidylinositol-N-acetylglucosaminyltransferase (GPI-GnT) complex that catalyzes the transfer of N-acetylglucosamine from UDP-N-acetylglucosamine to phosphatidylinositol and participates in the first step of GPI biosynthesis.
  Evidence for the pathway: experimental (PMID:16162815)
Member: GPI ethanolamine phosphate transferase, stabilizing subunit, gene PIGF, UniProt Q07326
  Location: Endoplasmic reticulum membrane; Multi-pass membrane protein
  Function: Stabilizing subunit of the ethanolamine phosphate transferase 3 and ethanolamine phosphate transferase 2 complexes that sequentially transfer an ethanolamine phosphate (EtNP) from a phosphatidylethanolamine (PE) to the 6-OH position of the third alpha-1,2-linked mannose and the second alpha-1,6-linked mannose of a 2-acyl-6-[alpha-D-mannosyl-(1->2)-alpha-D-mannosyl-(1->6)-2-phosphoethanolamine-alpha-D-mannosyl-(1->4)-alpha-D-glucosaminyl]-1-(1-radyl,2-acyl-sn-glycero-3-phospho)-1D-myo-inositol (also termed H6) intermediate to generate a 2-acyl-6-[6-phosphoethanolamine-alpha-D-mannosyl-(1->2)-6-phosphoethanolamine-alpha-D-mannosyl-(1->6)-2-phosphoethanolamine-alpha-D-mannosyl-(1->4)-alpha-D-glucosaminyl]-1-(1-radyl,2-acyl-sn-glycero-3-phospho)-1D-myo-inositol (also termed H8) (PubMed:15632136). Participates in the tenth and eleventh steps of the glycosylphosphatidylinositol-anchor biosynthesis, in association with PIGO and PIGG, respectively (PubMed:15632136, PubMed:33386993).
  Evidence for the pathway: experimental (PMID:15632136)
Member: GPI ethanolamine phosphate transferase 2, catalytic subunit, gene PIGG, UniProt Q5H8A4, EC 2.-.-.-
  a 2-acyl-6-[6-phosphoethanolamine-alpha-D-mannosyl-(1->2)-alpha-D-mannosyl-(1->6)-2-phosphoethanolamine-alpha-D-mannosyl-(1->4)-alpha-D-glucosaminyl]-1-(1-radyl,2-acyl-sn-glycero-3-phospho)-1D-myo-inositol + a 1,2-diacyl-sn-glycero-3-phosphoethanolamine => a 2-acyl-6-[6-phosphoethanolamine-alpha-D-mannosyl-(1->2)-6-phosphoethanolamine-alpha-D-mannosyl-(1->6)-2-phosphoethanolamine-alpha-D-mannosyl-(1->4)-alpha-D-glucosaminyl]-1-(1-radyl,2-acyl-sn-glycero-3-phospho)-1D-myo-inositol + a 1,2-diacyl-sn-glycerol [RHEA:61016] PMID:15632136, PMID:26996948
  Location: Endoplasmic reticulum membrane; Multi-pass membrane protein
  Evidence for the pathway: experimental (PMID:15632136, PMID:26996948)
Member: Phosphatidylinositol N-acetylglucosaminyltransferase subunit H, gene PIGH, UniProt Q14442
  Location: Endoplasmic reticulum membrane; Multi-pass membrane protein
  Function: Part of the glycosylphosphatidylinositol-N-acetylglucosaminyltransferase (GPI-GnT) complex that catalyzes the transfer of N-acetylglucosamine from UDP-N-acetylglucosamine to phosphatidylinositol and participates in the first step of GPI biosynthesis.
  Evidence for the pathway: experimental (PMID:16162815, PMID:9463366)
Member: GPI-anchor transamidase, gene PIGK, UniProt Q92643, EC 2.6.1.-
  a 2-acyl-6-[6-phosphoethanolamine-alpha-D-mannosyl-(1->2)-6-phosphoethanolamine-alpha-D-mannosyl-(1->6)-2-phosphoethanolamine-alpha-D-mannosyl-(1->4)-alpha-D-glucosaminyl]-1-(1-radyl,2-acyl-sn-glycero-3-phospho)-1D-myo-inositol + [protein]-C-terminal L-amino acid => [protein]-C-terminal carboxyl phosphoethanolamide-GPI(H8) + H2O [RHEA:60544] PMID:35165458, PMID:35551457, PMID:37684232
  a 2-acyl-6-[6-phosphoethanolamine-alpha-D-mannosyl-(1->2)-alpha-D-mannosyl-(1->6)-2-phosphoethanolamine-alpha-D-mannosyl-(1->4)-alpha-D-glucosaminyl]-1-(1-radyl,2-acyl-sn-glycero-3-phospho)-1D-myo-inositol + [protein]-C-terminal L-amino acid => [protein]-C-terminal carboxyl phosphoethanolamide-GPI(H7) + H2O [RHEA:83791] PMID:37684232
  Regulation: In the absence of proproteins substrates, exists in an inactive state with a disrupted catalytic site by an autoinhibitory loop (PubMed:37684232). The binding of proprotein substrates, particularly the CSP region, to GPI-T triggers concerted conformational changes that alleviate the inhibition by the autoinhibitory loop (PubMed:37684232). Meanwhile, proprotein residues near the omega- site induce the formation of a catalytic cleft for catalysis, following which the products are released and GPI-T reverts to the inactive state (PubMed:37684232).
  Location: Endoplasmic reticulum membrane; Single-pass type I membrane protein
  Function: Catalytic subunit of the glycosylphosphatidylinositol-anchor (GPI-anchor) transamidase (GPI-T) complex that catalyzes the formation of the linkage between a proprotein and a GPI-anchor and participates in GPI anchored protein biosynthesis (PubMed:10793132, PubMed:11483512, PubMed:12582175, PubMed:34576938, PubMed:35165458, PubMed:35551457, PubMed:37684232, PubMed:9356492). Recognizes diverse proproteins at a C-terminal signal peptide (CSP) region that lacks consensus sequence and replaces it with a GPI-anchor via a transamidation reaction (PubMed:35165458, PubMed:35551457, PubMed:37684232). Transamidation catalysis reaction follows a two-phase mechanism (PubMed:37684232). In the acyl-enzyme phase, the carbonyl group of the proproteins's omega-site undergoes a nucleophilic attack forming an enzyme-substrate thioester bond (PubMed:37684232). Followed by a general acid catalysis that allows CSP releasing, regenerating the carbonyl, and forming the acyl-enzyme intermediate (PubMed:37684232). In the GPI-anchor attachment phase, the amino group of the GPI-anchor's ethanolamine phosphate, the one on third mannose (EtNP3), mediates a nucleophilic attack on the carbonyl of the acyl-enzyme intermediate, replacing the CSP, allowing GPI-anchor attachment to the omega-residue, therefore forming the product and freeing the enzyme (PubMed:37684232).
  Evidence for the pathway: experimental (PMID:10793132, PMID:11483512, PMID:12582175, PMID:35165458, PMID:35551457, PMID:9356492)
Member: N-acetylglucosaminyl-phosphatidylinositol de-N-acetylase, gene PIGL, UniProt Q9Y2B2, EC 3.5.1.89
  a 6-(N-acetyl-alpha-D-glucosaminyl)-1-(1,2-diacyl-sn-glycero-3-phospho)-1D-myo-inositol + H2O => a 6-(alpha-D-glucosaminyl)-1-(1,2-diacyl-sn-glycero-3-phospho)-1D-myo-inositol + acetate [RHEA:11660] PMID:14742432, PMID:10085243
  Location: Endoplasmic reticulum membrane; Single-pass type I membrane protein
  Evidence for the pathway: experimental (PMID:10085243)
Member: GPI alpha-1,4-mannosyltransferase I, catalytic subunit, gene PIGM, UniProt Q9H3S5, EC 2.4.1.-
  a 2-acyl-6-alpha-D-glucosaminyl-1-(1-radyl,2-acyl-sn-glycero-3-phospho)-1D-myo-inositol + a di-trans,poly-cis-dolichyl beta-D-mannosyl phosphate => a 2-acyl-6-(alpha-D-mannosyl-(1->4)-alpha-D-glucosaminyl)-1-(1-radyl,2-acyl-sn-glycero-3-phospho)-1D-myo-inositol + a di-trans,poly-cis-dolichyl phosphate + H(+) [RHEA:60500] PMID:11226175
  Location: Endoplasmic reticulum membrane; Multi-pass membrane protein
  Function: Catalytic subunit of the glycosylphosphatidylinositol-mannosyltransferase I complex which catalyzes the transfer of the first mannose, via an alpha-1,4 bond from a dolichol-phosphate-mannose (Dol-P-Man) to a 2-acyl-6-alpha-D-glucosaminyl-1-(1-radyl,2-acyl-sn-glycero-3-phospho)-1D-myo-inositol (glucosaminyl acyl phosphatidylinositol, GlcN-(acyl)PI) intermediate to generate 2-acyl-6-(alpha-D-mannosyl-(1->4)-alpha-D-glucosaminyl)-1-(1-radyl,2-acyl-sn-glycero-3-phospho)-1D-myo-inositol (also termed H2) and participates in the sixth step of the glycosylphosphatidylinositol-anchor biosynthesis.
  Evidence for the pathway: experimental (PMID:11226175)
Member: GPI ethanolamine phosphate transferase 1, gene PIGN, UniProt O95427, EC 2.-.-.-
  a 2-acyl-6-[alpha-D-mannosyl-(1->6)-alpha-D-mannosyl-(1->4)-alpha-D-glucosaminyl]-1-(1-radyl,2-acyl-sn-glycero-3-phospho)-1D-myo-inositol + a 1,2-diacyl-sn-glycero-3-phosphoethanolamine => a 2-acyl-6-[alpha-D-mannosyl-(1->6)-2-phosphoethanolamine-alpha-D-mannosyl-(1->4)-alpha-D-glucosaminyl]-1-(1-radyl,2-acyl-sn-glycero-3-phospho)-1D-myo-inositol + a 1,2-diacyl-sn-glycerol [RHEA:83767]
  a 2-acyl-6-(alpha-D-mannosyl-(1->4)-alpha-D-glucosaminyl)-1-(1-radyl,2-acyl-sn-glycero-3-phospho)-1D-myo-inositol + a 1,2-diacyl-sn-glycero-3-phosphoethanolamine => a 2-acyl-6-[2-phosphoethanolamine-alpha-D-mannosyl-(1->4)-alpha-D-glucosaminyl]-1-(1-radyl,2-acyl-sn-glycero-3-phospho)-1D-myo-inositol + a 1,2-diacyl-sn-glycerol [RHEA:60896]
  Location: Endoplasmic reticulum membrane; Multi-pass membrane protein
  Evidence for the pathway: by similarity
Member: GPI ethanolamine phosphate transferase 3, catalytic subunit, gene PIGO, UniProt Q8TEQ8, EC 2.-.-.-
  a 2-acyl-6-[alpha-D-mannosyl-(1->2)-alpha-D-mannosyl-(1->6)-2-phosphoethanolamine-alpha-D-mannosyl-(1->4)-alpha-D-glucosaminyl]-1-(1-radyl,2-acyl-sn-glycero-3-phospho)-1D-myo-inositol + a 1,2-diacyl-sn-glycero-3-phosphoethanolamine => a 2-acyl-6-[6-phosphoethanolamine-alpha-D-mannosyl-(1->2)-alpha-D-mannosyl-(1->6)-2-phosphoethanolamine-alpha-D-mannosyl-(1->4)-alpha-D-glucosaminyl]-1-(1-radyl,2-acyl-sn-glycero-3-phospho)-1D-myo-inositol + a 1,2-diacyl-sn-glycerol [RHEA:61012] PMID:24049131, PMID:24417746, PMID:28337824
  Location: Endoplasmic reticulum membrane; Multi-pass membrane protein
  Evidence for the pathway: experimental (PMID:24049131, PMID:24417746, PMID:28337824)
Member: Phosphatidylinositol N-acetylglucosaminyltransferase subunit P, gene PIGP, UniProt P57054
  Location: Membrane; Multi-pass membrane protein
  Function: Part of the glycosylphosphatidylinositol-N-acetylglucosaminyltransferase (GPI-GnT) complex that catalyzes the transfer of N-acetylglucosamine from UDP-N-acetylglucosamine to phosphatidylinositol and participates in the first step of GPI biosynthesis.
  Evidence for the pathway: experimental (PMID:10944123, PMID:16162815, PMID:28334793)
Member: Phosphatidylinositol N-acetylglucosaminyltransferase subunit Q, gene PIGQ, UniProt Q9BRB3
  Location: Membrane; Multi-pass membrane protein
  Function: Part of the glycosylphosphatidylinositol-N-acetylglucosaminyltransferase (GPI-GnT) complex that catalyzes the transfer of N-acetylglucosamine from UDP-N-acetylglucosamine to phosphatidylinositol and participates in the first step of GPI biosynthesis.
  Evidence for the pathway: experimental (PMID:16162815, PMID:9463366)
Member: GPI-anchor transamidase component PIGS, gene PIGS, UniProt Q96S52
  Location: Endoplasmic reticulum membrane; Multi-pass membrane protein
  Function: Component of the glycosylphosphatidylinositol-anchor (GPI-anchor) transamidase (GPI-T) complex that catalyzes the formation of the linkage between a proprotein and a GPI-anchor and participates in GPI anchored protein biosynthesis.
  Evidence for the pathway: experimental (PMID:11483512, PMID:30269814, PMID:34576938, PMID:35165458, PMID:35551457, PMID:37684232)
Member: GPI-anchor transamidase component PIGT, gene PIGT, UniProt Q969N2
  Location: Endoplasmic reticulum membrane; Single-pass type I membrane protein
  Function: Component of the glycosylphosphatidylinositol-anchor (GPI-anchor) transamidase (GPI-T) complex that catalyzes the formation of the linkage between a proprotein and a GPI-anchor and participates in GPI anchored protein biosynthesis (PubMed:11483512, PubMed:12582175, PubMed:28327575, PubMed:34576938, PubMed:35165458, PubMed:35551457, PubMed:36970549, PubMed:37684232). May play a crucial role in GPI-T complex assembly in the luminal layer (PubMed:35165458, PubMed:35551457). Binds GPI-anchor (PubMed:37684232).
  Evidence for the pathway: experimental (PMID:11483512, PMID:12582175, PMID:28327575, PMID:34576938, PMID:35165458, PMID:35551457, PMID:36970549, PMID:37684232)
Member: GPI-anchor transamidase component PIGU, gene PIGU, UniProt Q9H490
  Location: Endoplasmic reticulum membrane; Multi-pass membrane protein
  Function: Component of the glycosylphosphatidylinositol-anchor (GPI-anchor) transamidase (GPI-T) complex that catalyzes the formation of the linkage between a proprotein and a GPI-anchor and participates in GPI anchored protein biosynthesis (PubMed:12802054, PubMed:31353022, PubMed:34576938, PubMed:35165458, PubMed:35551457, PubMed:37684232). Binds the lipid portion of GPI-anchor (PubMed:37684232). May act as an organizer in the transmembrane layer to recruit other subunits, and thus is essential for assembly of the complex (PubMed:35165458, PubMed:35551457).
  Evidence for the pathway: experimental (PMID:12802054, PMID:31353022, PMID:34576938, PMID:35165458, PMID:35551457, PMID:37684232)
Member: GPI alpha-1,6-mannosyltransferase 2, gene PIGV, UniProt Q9NUD9, EC 2.4.1.-
  a 2-acyl-6-(alpha-D-mannosyl-(1->4)-alpha-D-glucosaminyl)-1-(1-radyl,2-acyl-sn-glycero-3-phospho)-1D-myo-inositol + a di-trans,poly-cis-dolichyl beta-D-mannosyl phosphate => a 2-acyl-6-[alpha-D-mannosyl-(1->6)-alpha-D-mannosyl-(1->4)-alpha-D-glucosaminyl]-1-(1-radyl,2-acyl-sn-glycero-3-phospho)-1D-myo-inositol + a di-trans,poly-cis-dolichyl phosphate + H(+) [RHEA:60488] PMID:15623507
  a 2-acyl-6-[2-phosphoethanolamine-alpha-D-mannosyl-(1->4)-alpha-D-glucosaminyl]-1-(1-radyl,2-acyl-sn-glycero-3-phospho)-1D-myo-inositol + a di-trans,poly-cis-dolichyl beta-D-mannosyl phosphate => a 2-acyl-6-[alpha-D-mannosyl-(1->6)-2-phosphoethanolamine-alpha-D-mannosyl-(1->4)-alpha-D-glucosaminyl]-1-(1-radyl,2-acyl-sn-glycero-3-phospho)-1D-myo-inositol + a di-trans,poly-cis-dolichyl phosphate + H(+) [RHEA:60992] PMID:15623507
  Location: Endoplasmic reticulum membrane; Multi-pass membrane protein
  Function: Alpha-1,6-mannosyltransferase that catalyzes the transfer of the second mannose, via an alpha-1,6 bond, from a dolichol-phosphate-mannose (Dol-P-Man) to a 2-acyl-6-(alpha-D-mannosyl-(1->4)-alpha-D-glucosaminyl)-1-(1-radyl,2-acyl-sn-glycero-3-phospho)-1D-myo-inositol (also termed H2) intermediate to generate a 2-acyl-6-[alpha-D-mannosyl-(1->6)-alpha-D-mannosyl-(1->4)-alpha-D-glucosaminyl]-1-(1-radyl,2-acyl-sn-glycero-3-phospho)-1D-myo-inositol (also termed H3) and participates in the seventh step of the glycosylphosphatidylinositol-anchor biosynthesis (Probable) (PubMed:15623507). May also transfer the second mannose on a 2-acyl-6-[2-phosphoethanolamine-alpha-D-mannosyl-(1->4)-alpha-D-glucosaminyl]-1-(1-radyl,2-acyl-sn-glycero-3-phospho)-1D-myo-inositol (also termed H5), but less effectively (Probable).
  Evidence for the pathway: experimental (PMID:15623507)
Member: Glucosaminyl-phosphatidylinositol-acyltransferase PIGW, gene PIGW, UniProt Q7Z7B1, EC 2.3.-.-
  a 6-(alpha-D-glucosaminyl)-1-(1,2-diacyl-sn-glycero-3-phospho)-1D-myo-inositol + a fatty acyl-CoA => a 2-acyl-6-alpha-D-glucosaminyl-1-(1,2-diacyl-sn-glycero-3-phospho)-1D-myo-inositol + CoA [RHEA:60496]
  a 6-(alpha-D-glucosaminyl)-1-(1,2-diacyl-sn-glycero-3-phospho)-1D-myo-inositol + hexadecanoyl-CoA => a 2-hexadecanoyl-6-alpha-D-glucosaminy-1-(1,2-diacyl-sn-glycero-3-phospho)-1D-myo-inositol + CoA [RHEA:83759]
  Location: Endoplasmic reticulum membrane; Multi-pass membrane protein
  Evidence for the pathway: by similarity
Member: GPI alpha-1,4-mannosyltransferase I, stabilizing subunit, gene PIGX, UniProt Q8TBF5
  Location: Endoplasmic reticulum membrane; Single-pass type I membrane protein
  Function: Stabilizing subunit of the glycosylphosphatidylinositol-mannosyltransferase I complex which catalyzes the transfer of the first mannose, via an alpha-1,4 bond from a dolichol-phosphate-mannose (Dol-P-Man) to the glucosaminyl acyl phosphatidylinositol (GlcN-(acyl)PI) intermediate to generate alpha-D-Man-(1->4)-alpha-D-GlcN-(1->6)-(1-radyl,2-acyl-sn-glycero-3-phospho)-2-acyl-inositol and participates in the sixth step of the glycosylphosphatidylinositol-anchor biosynthesis. Probably acts by stabilizing the mannosyltransferase PIGM.
  Evidence for the pathway: by similarity
Member: Phosphatidylinositol N-acetylglucosaminyltransferase subunit Y, gene PIGY, UniProt Q3MUY2
  Location: Endoplasmic reticulum membrane; Multi-pass membrane protein
  Function: Part of the glycosylphosphatidylinositol-N-acetylglucosaminyltransferase (GPI-GnT) complex that catalyzes the transfer of N-acetylglucosamine from UDP-N-acetylglucosamine to phosphatidylinositol and participates in the first step of GPI biosynthesis (PubMed:16162815). May act by regulating the catalytic subunit PIGA (PubMed:16162815).
  Evidence for the pathway: experimental (PMID:16162815)
Member: GPI alpha-1,2-mannosyltransferase 4, gene PIGZ, UniProt Q86VD9, EC 2.4.1.-
  a 2-acyl-6-[alpha-D-mannosyl-(1->2)-alpha-D-mannosyl-(1->6)-2-phosphoethanolamine-alpha-D-mannosyl-(1->4)-alpha-D-glucosaminyl]-1-(1-radyl,2-acyl-sn-glycero-3-phospho)-1D-myo-inositol + a di-trans,poly-cis-dolichyl beta-D-mannosyl phosphate => a 2-acyl-6-[alpha-D-mannosyl-(1->2)-alpha-D-mannosyl-(1->2)-alpha-D-mannosyl-(1->6)-2-phosphoethanolamine-alpha-D-mannosyl-(1->4)-alpha-D-glucosaminyl]-1-(1-radyl,2-acyl-sn-glycero-3-phospho)-1D-myo-inositol + a di-trans,poly-cis-dolichyl phosphate + H(+) [RHEA:61024] PMID:15208306
  Location: Endoplasmic reticulum membrane; Multi-pass membrane protein
  Function: Alpha-1,2-mannosyltransferase that catalyzes the transfer of the fourth mannose, via an alpha-1,2 bond, from a dolichol-phosphate-mannose (Dol-P-Man) to a 2-acyl-6-[alpha-D-mannosyl-(1->2)-alpha-D-mannosyl-(1->6)-2-phosphoethanolamine-alpha-D-mannosyl-(1->4)-alpha-D-glucosaminyl]-1-(1-radyl,2-acyl-sn-glycero-3-phospho)-1D-myo-inositol (also termed H6) intermediate to generate a 2-acyl-6-[alpha-D-mannosyl-(1->2)-alpha-D-mannosyl-(1->2)-alpha-D-mannosyl-(1->6)-2-phosphoethanolamine-alpha-D-mannosyl-(1->4)-alpha-D-glucosaminyl]-1-(1-radyl,2-acyl-sn-glycero-3-phospho)-1D-myo-inositol (also termed M4C) and participates in the twelfth step of the glycosylphosphatidylinositol-anchor biosynthesis (Probable). The presence of a fourth mannose in GPI is facultative, suggesting that it only exists in some tissues (Probable).
  Evidence for the pathway: experimental (PMID:15208306)
